Candidate Homo sapiens genes, from OCR of the figure and alias matching: MBTPS1, S1PR3, S1PR2, S1PR4, S1PR5, S1PR1

Caption: The enzymes and products modified in the diabetic retina are highlighted blue.CoA: Coenzyme A; S1P: Sphingosine-1-phosphate.
Paper: Examining the role of lipid mediators in diabetic retinopathy. Julia V Busik, et al. Clin Lipidol. ;7(6):661-675. PMC3640872, F3
Pathway figure: Examining the role of lipid mediators in diabetic retinopathy
